A compound

[Properties]
* Formula: C4H5NO2
* Exact mass: 99.032
* Mol weight: 99.088

[Classification]
* Pesticides > Pesticides > Plant growth regulators > Growth stimulators

The compound described above: Hymexazol
KEGG compound C11103

[Cross-references]
* CAS: 10004-44-1
* PubChem: 13285
* ChEBI: 5827
* NIKKAJI: J3.115A
